MNXR120991: reaction in the MetaNetX namespace

Reaction: 2-chloro-N-(2,6-diethylphenyl)-N-hydroxymethylacetamide (MNXM164122) + a reduced two electron carrier (MNXM36) = 2-chloro-N-(2,6-diethylphenyl)-N-methylacetamide (MNXM164123) + Acceptor (MNXM8975) + H2O (WATER)
Not balanced or not checked.

The same reaction in each source database:
- MetaCyc RXN-17546: 2-chloro-N-(2,6-diethylphenyl)-N-hydroxymethylacetamide + a reduced two electron carrier => 2-chloro-N-(2,6-diethylphenyl)-N-methylacetamide + H2O + an oxidized electron carrier
- ModelSEED rxn43549: Donor-H2 + 2-chloro-N-(2,6-diethylphenyl)-N-hydroxymethylacetamide = H2O + Acceptor + 2-chloro-N-(2,6-diethylphenyl)-N-methylacetamide
